NrdR regulon
Arthrobacter chlorophenolicus A6, RegPrecise 3

Biological process: Deoxyribonucleotide biosynthesis
Effector: Deoxyribonucleotides
Regulator family: NrdR
Regulator locus tag: Achl_1586
Regulog: NrdR - Micrococcineae
Regulator type: Transcription factor
Regulation mode: repressor
Size: 5 genes in 2 operons
Method: comparative genomics reconstruction; positions are relative to the first gene's start codon

Regulated operons:
Operon nrdH-nrdI-nrdE-nrdF
  Sites: ATACATCATCTAGGGG at -110 (score 4.3); GCACTACATGTAGTAT at -78 (score 4.9)
  nrdH (Achl_2119): Glutaredoxin-like protein NrdH, required for reduction of Ribonucleotide reductase class Ib
  nrdI (Achl_2118): Ribonucleotide reduction protein NrdI
  nrdE (Achl_2117): Ribonucleotide reductase of class Ib (aerobic), alpha subunit (EC 1.17.4.1)
  nrdF (Achl_2116): Ribonucleotide reductase of class Ib (aerobic), beta subunit (EC 1.17.4.1)
Operon nrdR
  Sites: ATACTACATGTAGTTG at -178 (score 4.5); CCACTACATGTGGTAA at -156 (score 4.7)
  nrdR (Achl_1586): Ribonucleotide reductase transcriptional regulator NrdR
